Cell cycle checkpoint pathway activated by DNA damage
The cancer therapeutic potential of Chk1 inhibitors: how mechanistic studies impact on clinical trial design. Ruth Thompson, et al. Br J Clin Pharmacol. 2013 Sep;76(3):358-369. PMC3769664, F1

The cell cycle checkpoint pathway activated by DNA damage. ATR and ATM are activated by DNA single-strand regions or double-strand breaks, respectively. Chk1 and Chk2 are then activated, although Chk2 does not usually appear to elicit cell cycle arrest. Arrest is induced by phosphorylation and inhibition of CDC25 (either through degradation or sequestration). When Chk1 is inhibited, CDC25 is activated, which in turn activates cyclin/CDK complexes, driving the cell through the cell cycle, even when DNA damage persists

Automatic matches of the figure's words to Homo sapiens gene names (unchecked): ATR, ANTXR1, MMAB, SERPINA2, ATM, CHEK2, YWHAQ, CDC25C, RASGRF1, CDC25A, CDC25B, WARS1, CDKL1, CDKL2, CDKL3, CDKL4, CDKL5, CDK3, CDK4, CDK5, CDK6, CDK7, CDK8, CDK9, CDK10, CDK11A, CDK11B, CDK12, CDK13, CDK14, CDK15, CDK16, CDK17, CDK18, CDK19, CDK20, CDK1, CDK2
